Glutaminolysis pathway and its relationship with other different energy fuel pathways in cancer cells
Breast Cancer Metabolism and Mitochondrial Activity: The Possibility of Chemoprevention with Metformin. Massimiliano Cazzaniga, et al. Biomed Res Int. 2015;2015:972193. PMC4641168, F2

Candidate Homo sapiens genes, from OCR of the figure and alias matching: ACLY, LDHB, LDHA, LDHC
